Cyclic AMP (part 2 of 5)
Homo sapiens, Comparative Toxicogenomics Database, MeSH D000242

- [BDNF protein co-treated with GDNF protein co-treated with Cyclic AMP co-treated with TGFB3 protein co-treated with Ascorbic Acid] results in increased expression of SYN protein (PMID 33713149)
- [BDNF protein co-treated with GDNF protein co-treated with Cyclic AMP co-treated with TGFB3 protein co-treated with Ascorbic Acid] results in increased expression of TUBB3 protein (PMID 33713149)
- CALCA protein modified form results in increased abundance of Cyclic AMP (PMID 15297469)
- CALCA protein results in increased abundance of Cyclic AMP (PMID 17295025, 18463244)
- Isoflurane inhibits the reaction [CALCA protein modified form results in increased abundance of Cyclic AMP] (PMID 15297469)
- Sevoflurane inhibits the reaction [CALCA protein modified form results in increased abundance of Cyclic AMP] (PMID 15297469)
- CARM1 protein promotes the reaction [Cyclic AMP results in increased activity of ESR1 protein] (PMID 20360387)
- CARM1 protein promotes the reaction [Cyclic AMP results in increased expression of TFF1 mRNA] (PMID 20360387)
- Cyclic AMP promotes the reaction [CARM1 protein binds to ESR1 protein] (PMID 20360387)
- Cyclic AMP promotes the reaction [CARM1 protein binds to TFF1 promoter] (PMID 20360387)
- [Cyclic AMP results in increased phosphorylation of CARM1 protein] promotes the reaction [CARM1 protein binds to ESR1 protein] (PMID 20360387)
- [Theophylline results in increased abundance of Cyclic AMP] which results in increased expression of CCND1 protein (PMID 21693435)
- [Theophylline results in increased abundance of Cyclic AMP] which results in increased expression of CDKN1B protein (PMID 21693435)
- Cyclic AMP promotes the reaction [CFTR protein results in increased transport of Bicarbonates] (PMID 11786964)
- Cyclic AMP promotes the reaction [CFTR protein results in increased transport of Chlorides] (PMID 11786964)
- CGA protein affects the secretion of Cyclic AMP (PMID 23071612)
- [CGA protein affects the secretion of Cyclic AMP] which results in increased secretion of Progesterone (PMID 23071612)
- [CGA protein co-treated with 1-Methyl-3-isobutylxanthine] results in increased abundance of Cyclic AMP (PMID 23071612)
- CGA protein results in increased abundance of Cyclic AMP (PMID 20378682, 21642635, 31132478)
- [CGA protein results in increased activity of FSHR protein] which results in increased abundance of Cyclic AMP (PMID 26895433)
- Colforsin promotes the reaction [CGA protein results in increased abundance of Cyclic AMP] (PMID 20378682)
- Cyclic AMP inhibits the reaction [[diethyl phthalate co-treated with Diethylhexyl Phthalate co-treated with Dibutyl Phthalate co-treated with diisononyl phthalate co-treated with diisobutyl phthalate co-treated with butylbenzyl phthalate] inhibits the reaction [CGA protein results in increased expression of PGR mRNA]] (PMID 37552060)
- DDT inhibits the reaction [CGA protein results in increased abundance of Cyclic AMP] (PMID 33638691)
- DDT promotes the reaction [[CGA protein results in increased activity of FSHR protein] which results in increased abundance of Cyclic AMP] (PMID 26895433)
- Atrazine inhibits the reaction [CGB3 protein results in increased secretion of Cyclic AMP] (PMID 19541795)
- Atrazine promotes the reaction [CGB3 protein results in increased abundance of Cyclic AMP] (PMID 20667998)
- CGB3 protein results in increased abundance of Cyclic AMP (PMID 20667998, 22461451, 23347875)
- [CGB3 protein results in increased activity of LHCGR protein] which results in increased abundance of Cyclic AMP (PMID 19766106)
- CGB3 protein results in increased secretion of Cyclic AMP (PMID 19541795)
- Colforsin promotes the reaction [CGB3 protein results in increased abundance of Cyclic AMP] (PMID 23347875)
- ESR1 protein promotes the reaction [[CGB3 protein results in increased activity of LHCGR protein] which results in increased abundance of Cyclic AMP] (PMID 19766106)
- ESR2 protein promotes the reaction [[CGB3 protein results in increased activity of LHCGR protein] which results in increased abundance of Cyclic AMP] (PMID 19766106)
- Estradiol inhibits the reaction [[CGB3 protein results in increased activity of LHCGR protein] which results in increased abundance of Cyclic AMP] (PMID 19766106)
- Flame Retardants inhibits the reaction [[CGB3 protein co-treated with Colforsin] results in increased abundance of Cyclic AMP] (PMID 23347875)
- Flame Retardants inhibits the reaction [Colforsin promotes the reaction [CGB3 protein results in increased abundance of Cyclic AMP]] (PMID 23347875)
- hexabromocyclododecane inhibits the reaction [Colforsin promotes the reaction [CGB3 protein results in increased abundance of Cyclic AMP]] (PMID 23347875)
- N-(2-(4-bromocinnamylamino)ethyl)-5-isoquinolinesulfonamide inhibits the reaction [Atrazine promotes the reaction [CGB3 protein results in increased abundance of Cyclic AMP]] (PMID 20667998)
- 1-(2-cyclohexylethyl)-3-(2-methoxyphenylacetyl)indole inhibits the reaction [[3-(2-hydroxy-4-(1,1-dimethylheptyl)phenyl)-4-(3-hydroxypropyl)cyclohexanol binds to and results in increased activity of CNR1 protein] inhibits the reaction [Colforsin results in increased chemical synthesis of Cyclic AMP]] (PMID 27429655)
- (1-(2-morpholin-4-yl-ethyl)-1H-indol-3-yl)-(2,2,3,3-tetramethylcyclopropyl)methanone inhibits the reaction [[3-(2-hydroxy-4-(1,1-dimethylheptyl)phenyl)-4-(3-hydroxypropyl)cyclohexanol binds to and results in increased activity of CNR1 protein] inhibits the reaction [Colforsin results in increased chemical synthesis of Cyclic AMP]] (PMID 27429655)
- 1-(5-fluoropentyl)-3-(4-methyl-1-naphthoyl)indole analog inhibits the reaction [[3-(2-hydroxy-4-(1,1-dimethylheptyl)phenyl)-4-(3-hydroxypropyl)cyclohexanol binds to and results in increased activity of CNR1 protein] inhibits the reaction [Colforsin results in increased chemical synthesis of Cyclic AMP]] (PMID 27429655)
- 1-(5-fluoropentyl)-3-(4-methyl-1-naphthoyl)indole inhibits the reaction [[3-(2-hydroxy-4-(1,1-dimethylheptyl)phenyl)-4-(3-hydroxypropyl)cyclohexanol binds to and results in increased activity of CNR1 protein] inhibits the reaction [Colforsin results in increased chemical synthesis of Cyclic AMP]] (PMID 27429655)
- 1-(cyclohexylmethyl)-1H-indole-3-carboxylic acid 8-quinolinyl ester inhibits the reaction [[3-(2-hydroxy-4-(1,1-dimethylheptyl)phenyl)-4-(3-hydroxypropyl)cyclohexanol binds to and results in increased activity of CNR1 protein] inhibits the reaction [Colforsin results in increased chemical synthesis of Cyclic AMP]] (PMID 27429655)
- 1-pentyfluoro-1H-indole-3-carboxylic acid 8-quinolinyl ester inhibits the reaction [[3-(2-hydroxy-4-(1,1-dimethylheptyl)phenyl)-4-(3-hydroxypropyl)cyclohexanol binds to and results in increased activity of CNR1 protein] inhibits the reaction [Colforsin results in increased chemical synthesis of Cyclic AMP]] (PMID 27429655)
- (1-pentyl-1H-indol-3-yl)(2,2,3,3-tetramethylcyclopropyl)methanone inhibits the reaction [[3-(2-hydroxy-4-(1,1-dimethylheptyl)phenyl)-4-(3-hydroxypropyl)cyclohexanol binds to and results in increased activity of CNR1 protein] inhibits the reaction [Colforsin results in increased chemical synthesis of Cyclic AMP]] (PMID 27429655)
- 1-pentyl-1H-indole-3-carboxylic acid 8-quinolinyl ester inhibits the reaction [[3-(2-hydroxy-4-(1,1-dimethylheptyl)phenyl)-4-(3-hydroxypropyl)cyclohexanol binds to and results in increased activity of CNR1 protein] inhibits the reaction [Colforsin results in increased chemical synthesis of Cyclic AMP]] (PMID 27429655)
- 1-pentyl-3-(1-naphthoyl)indole analog inhibits the reaction [[3-(2-hydroxy-4-(1,1-dimethylheptyl)phenyl)-4-(3-hydroxypropyl)cyclohexanol binds to and results in increased activity of CNR1 protein] inhibits the reaction [Colforsin results in increased chemical synthesis of Cyclic AMP]] (PMID 27429655)
- 2-(4-methoxyphenyl)-1-(1-pentyl-indol-3-yl)methanone inhibits the reaction [[3-(2-hydroxy-4-(1,1-dimethylheptyl)phenyl)-4-(3-hydroxypropyl)cyclohexanol binds to and results in increased activity of CNR1 protein] inhibits the reaction [Colforsin results in increased chemical synthesis of Cyclic AMP]] (PMID 27429655)
- [3-(2-hydroxy-4-(1,1-dimethylheptyl)phenyl)-4-(3-hydroxypropyl)cyclohexanol binds to and results in increased activity of CNR1 protein] inhibits the reaction [Colforsin results in increased chemical synthesis of Cyclic AMP] (PMID 27429655)
- [3-(2-hydroxy-4-(1,1-dimethylheptyl)phenyl)-4-(3-hydroxypropyl)cyclohexanol binds to and results in increased activity of CNR1 protein] which results in increased abundance of Cyclic AMP (PMID 10422789, 11730719)
- 3-((adamantan-1-yl)carbonyl)-1-pentylindole analog inhibits the reaction [[3-(2-hydroxy-4-(1,1-dimethylheptyl)phenyl)-4-(3-hydroxypropyl)cyclohexanol binds to and results in increased activity of CNR1 protein] inhibits the reaction [Colforsin results in increased chemical synthesis of Cyclic AMP]] (PMID 27429655)
- 3-((adamantan-1-yl)carbonyl)-1-pentylindole inhibits the reaction [[3-(2-hydroxy-4-(1,1-dimethylheptyl)phenyl)-4-(3-hydroxypropyl)cyclohexanol binds to and results in increased activity of CNR1 protein] inhibits the reaction [Colforsin results in increased chemical synthesis of Cyclic AMP]] (PMID 27429655)
- (4-ethyl-1-naphthalenyl)(1-(5-fluoropentyl)-1H-indol-3-yl)methanone inhibits the reaction [[3-(2-hydroxy-4-(1,1-dimethylheptyl)phenyl)-4-(3-hydroxypropyl)cyclohexanol binds to and results in increased activity of CNR1 protein] inhibits the reaction [Colforsin results in increased chemical synthesis of Cyclic AMP]] (PMID 27429655)
- AM 6527 analog inhibits the reaction [[3-(2-hydroxy-4-(1,1-dimethylheptyl)phenyl)-4-(3-hydroxypropyl)cyclohexanol binds to and results in increased activity of CNR1 protein] inhibits the reaction [Colforsin results in increased chemical synthesis of Cyclic AMP]] (PMID 27429655)
- AM 6527 inhibits the reaction [[3-(2-hydroxy-4-(1,1-dimethylheptyl)phenyl)-4-(3-hydroxypropyl)cyclohexanol binds to and results in increased activity of CNR1 protein] inhibits the reaction [Colforsin results in increased chemical synthesis of Cyclic AMP]] (PMID 27429655)
- CNR1 protein inhibits the reaction [Colforsin results in increased chemical synthesis of Cyclic AMP] (PMID 27429655)
- [Dronabinol binds to and results in increased activity of CNR1 protein] inhibits the reaction [Colforsin results in increased chemical synthesis of Cyclic AMP] (PMID 27429655)
- Dronabinol inhibits the reaction [[3-(2-hydroxy-4-(1,1-dimethylheptyl)phenyl)-4-(3-hydroxypropyl)cyclohexanol binds to and results in increased activity of CNR1 protein] inhibits the reaction [Colforsin results in increased chemical synthesis of Cyclic AMP]] (PMID 27429655)
- FDU-PB-22 inhibits the reaction [[3-(2-hydroxy-4-(1,1-dimethylheptyl)phenyl)-4-(3-hydroxypropyl)cyclohexanol binds to and results in increased activity of CNR1 protein] inhibits the reaction [Colforsin results in increased chemical synthesis of Cyclic AMP]] (PMID 27429655)
- FUB-PB-22 compound inhibits the reaction [[3-(2-hydroxy-4-(1,1-dimethylheptyl)phenyl)-4-(3-hydroxypropyl)cyclohexanol binds to and results in increased activity of CNR1 protein] inhibits the reaction [Colforsin results in increased chemical synthesis of Cyclic AMP]] (PMID 27429655)
- Indazoles analog inhibits the reaction [[3-(2-hydroxy-4-(1,1-dimethylheptyl)phenyl)-4-(3-hydroxypropyl)cyclohexanol binds to and results in increased activity of CNR1 protein] inhibits the reaction [Colforsin results in increased chemical synthesis of Cyclic AMP]] (PMID 27429655)
- Indoles analog inhibits the reaction [[3-(2-hydroxy-4-(1,1-dimethylheptyl)phenyl)-4-(3-hydroxypropyl)cyclohexanol binds to and results in increased activity of CNR1 protein] inhibits the reaction [Colforsin results in increased chemical synthesis of Cyclic AMP]] (PMID 27429655)
- N-(1-adamantyl)-1-(5-fluoropentyl)-1H-indazole-3-carboxamide inhibits the reaction [[3-(2-hydroxy-4-(1,1-dimethylheptyl)phenyl)-4-(3-hydroxypropyl)cyclohexanol binds to and results in increased activity of CNR1 protein] inhibits the reaction [Colforsin results in increased chemical synthesis of Cyclic AMP]] (PMID 27429655)
- N-(1-adamantyl)-1-pentylindazole-3-carboxamide analog inhibits the reaction [[3-(2-hydroxy-4-(1,1-dimethylheptyl)phenyl)-4-(3-hydroxypropyl)cyclohexanol binds to and results in increased activity of CNR1 protein] inhibits the reaction [Colforsin results in increased chemical synthesis of Cyclic AMP]] (PMID 27429655)
- N-1-naphthalenyl-1-pentyl-1H-indazole-3-carboxamide analog inhibits the reaction [[3-(2-hydroxy-4-(1,1-dimethylheptyl)phenyl)-4-(3-hydroxypropyl)cyclohexanol binds to and results in increased activity of CNR1 protein] inhibits the reaction [Colforsin results in increased chemical synthesis of Cyclic AMP]] (PMID 27429655)
- N-1-naphthalenyl-1-pentyl-1H-indazole-3-carboxamide inhibits the reaction [[3-(2-hydroxy-4-(1,1-dimethylheptyl)phenyl)-4-(3-hydroxypropyl)cyclohexanol binds to and results in increased activity of CNR1 protein] inhibits the reaction [Colforsin results in increased chemical synthesis of Cyclic AMP]] (PMID 27429655)
- N-(adamantan-1-yl)-1-(5-fluoropentyl)-1H-indole-3-carboxamide inhibits the reaction [[3-(2-hydroxy-4-(1,1-dimethylheptyl)phenyl)-4-(3-hydroxypropyl)cyclohexanol binds to and results in increased activity of CNR1 protein] inhibits the reaction [Colforsin results in increased chemical synthesis of Cyclic AMP]] (PMID 27429655)
- N-(adamtan-1-yl)-1-pentyl-1H-indole-3-carboxamide analog inhibits the reaction [[3-(2-hydroxy-4-(1,1-dimethylheptyl)phenyl)-4-(3-hydroxypropyl)cyclohexanol binds to and results in increased activity of CNR1 protein] inhibits the reaction [Colforsin results in increased chemical synthesis of Cyclic AMP]] (PMID 27429655)
- N-(adamtan-1-yl)-1-pentyl-1H-indole-3-carboxamide inhibits the reaction [[3-(2-hydroxy-4-(1,1-dimethylheptyl)phenyl)-4-(3-hydroxypropyl)cyclohexanol binds to and results in increased activity of CNR1 protein] inhibits the reaction [Colforsin results in increased chemical synthesis of Cyclic AMP]] (PMID 27429655)
- napht-1-yl 1-(5-fluoropentyl)-1H-indole-3-carboxylate inhibits the reaction [[3-(2-hydroxy-4-(1,1-dimethylheptyl)phenyl)-4-(3-hydroxypropyl)cyclohexanol binds to and results in increased activity of CNR1 protein] inhibits the reaction [Colforsin results in increased chemical synthesis of Cyclic AMP]] (PMID 27429655)
- Rimonabant inhibits the reaction [[3-(2-hydroxy-4-(1,1-dimethylheptyl)phenyl)-4-(3-hydroxypropyl)cyclohexanol binds to and results in increased activity of CNR1 protein] which results in increased abundance of Cyclic AMP] (PMID 10422789)
- THJ-2201 inhibits the reaction [[3-(2-hydroxy-4-(1,1-dimethylheptyl)phenyl)-4-(3-hydroxypropyl)cyclohexanol binds to and results in increased activity of CNR1 protein] inhibits the reaction [Colforsin results in increased chemical synthesis of Cyclic AMP]] (PMID 27429655)
- XLR-11 analog inhibits the reaction [[3-(2-hydroxy-4-(1,1-dimethylheptyl)phenyl)-4-(3-hydroxypropyl)cyclohexanol binds to and results in increased activity of CNR1 protein] inhibits the reaction [Colforsin results in increased chemical synthesis of Cyclic AMP]] (PMID 27429655)
- XLR-11 inhibits the reaction [[3-(2-hydroxy-4-(1,1-dimethylheptyl)phenyl)-4-(3-hydroxypropyl)cyclohexanol binds to and results in increased activity of CNR1 protein] inhibits the reaction [Colforsin results in increased chemical synthesis of Cyclic AMP]] (PMID 27429655)
- 1-(2-cyclohexylethyl)-3-(2-methoxyphenylacetyl)indole inhibits the reaction [[3-(2-hydroxy-4-(1,1-dimethylheptyl)phenyl)-4-(3-hydroxypropyl)cyclohexanol binds to and results in increased activity of CNR2 protein] inhibits the reaction [Colforsin results in increased chemical synthesis of Cyclic AMP]] (PMID 27429655)
- (1-(2-morpholin-4-yl-ethyl)-1H-indol-3-yl)-(2,2,3,3-tetramethylcyclopropyl)methanone inhibits the reaction [[3-(2-hydroxy-4-(1,1-dimethylheptyl)phenyl)-4-(3-hydroxypropyl)cyclohexanol binds to and results in increased activity of CNR2 protein] inhibits the reaction [Colforsin results in increased chemical synthesis of Cyclic AMP]] (PMID 27429655)
- 1-(5-fluoropentyl)-3-(4-methyl-1-naphthoyl)indole analog inhibits the reaction [[3-(2-hydroxy-4-(1,1-dimethylheptyl)phenyl)-4-(3-hydroxypropyl)cyclohexanol binds to and results in increased activity of CNR2 protein] inhibits the reaction [Colforsin results in increased chemical synthesis of Cyclic AMP]] (PMID 27429655)
- 1-(5-fluoropentyl)-3-(4-methyl-1-naphthoyl)indole inhibits the reaction [[3-(2-hydroxy-4-(1,1-dimethylheptyl)phenyl)-4-(3-hydroxypropyl)cyclohexanol binds to and results in increased activity of CNR2 protein] inhibits the reaction [Colforsin results in increased chemical synthesis of Cyclic AMP]] (PMID 27429655)
- 1-(cyclohexylmethyl)-1H-indole-3-carboxylic acid 8-quinolinyl ester inhibits the reaction [[3-(2-hydroxy-4-(1,1-dimethylheptyl)phenyl)-4-(3-hydroxypropyl)cyclohexanol binds to and results in increased activity of CNR2 protein] inhibits the reaction [Colforsin results in increased chemical synthesis of Cyclic AMP]] (PMID 27429655)
- 1-pentyfluoro-1H-indole-3-carboxylic acid 8-quinolinyl ester inhibits the reaction [[3-(2-hydroxy-4-(1,1-dimethylheptyl)phenyl)-4-(3-hydroxypropyl)cyclohexanol binds to and results in increased activity of CNR2 protein] inhibits the reaction [Colforsin results in increased chemical synthesis of Cyclic AMP]] (PMID 27429655)
- (1-pentyl-1H-indol-3-yl)(2,2,3,3-tetramethylcyclopropyl)methanone inhibits the reaction [[3-(2-hydroxy-4-(1,1-dimethylheptyl)phenyl)-4-(3-hydroxypropyl)cyclohexanol binds to and results in increased activity of CNR2 protein] inhibits the reaction [Colforsin results in increased chemical synthesis of Cyclic AMP]] (PMID 27429655)
- 1-pentyl-1H-indole-3-carboxylic acid 8-quinolinyl ester inhibits the reaction [[3-(2-hydroxy-4-(1,1-dimethylheptyl)phenyl)-4-(3-hydroxypropyl)cyclohexanol binds to and results in increased activity of CNR2 protein] inhibits the reaction [Colforsin results in increased chemical synthesis of Cyclic AMP]] (PMID 27429655)
- 1-pentyl-3-(1-naphthoyl)indole analog inhibits the reaction [[3-(2-hydroxy-4-(1,1-dimethylheptyl)phenyl)-4-(3-hydroxypropyl)cyclohexanol binds to and results in increased activity of CNR2 protein] inhibits the reaction [Colforsin results in increased chemical synthesis of Cyclic AMP]] (PMID 27429655)
- 2-(4-methoxyphenyl)-1-(1-pentyl-indol-3-yl)methanone inhibits the reaction [[3-(2-hydroxy-4-(1,1-dimethylheptyl)phenyl)-4-(3-hydroxypropyl)cyclohexanol binds to and results in increased activity of CNR2 protein] inhibits the reaction [Colforsin results in increased chemical synthesis of Cyclic AMP]] (PMID 27429655)
- [3-(2-hydroxy-4-(1,1-dimethylheptyl)phenyl)-4-(3-hydroxypropyl)cyclohexanol binds to and results in increased activity of CNR2 protein] inhibits the reaction [Colforsin results in increased abundance of Cyclic AMP] (PMID 17558435)
- [3-(2-hydroxy-4-(1,1-dimethylheptyl)phenyl)-4-(3-hydroxypropyl)cyclohexanol binds to and results in increased activity of CNR2 protein] inhibits the reaction [Colforsin results in increased chemical synthesis of Cyclic AMP] (PMID 27429655)
- 3-((adamantan-1-yl)carbonyl)-1-pentylindole analog inhibits the reaction [[3-(2-hydroxy-4-(1,1-dimethylheptyl)phenyl)-4-(3-hydroxypropyl)cyclohexanol binds to and results in increased activity of CNR2 protein] inhibits the reaction [Colforsin results in increased chemical synthesis of Cyclic AMP]] (PMID 27429655)
- 3-((adamantan-1-yl)carbonyl)-1-pentylindole inhibits the reaction [[3-(2-hydroxy-4-(1,1-dimethylheptyl)phenyl)-4-(3-hydroxypropyl)cyclohexanol binds to and results in increased activity of CNR2 protein] inhibits the reaction [Colforsin results in increased chemical synthesis of Cyclic AMP]] (PMID 27429655)
- (4-ethyl-1-naphthalenyl)(1-(5-fluoropentyl)-1H-indol-3-yl)methanone inhibits the reaction [[3-(2-hydroxy-4-(1,1-dimethylheptyl)phenyl)-4-(3-hydroxypropyl)cyclohexanol binds to and results in increased activity of CNR2 protein] inhibits the reaction [Colforsin results in increased chemical synthesis of Cyclic AMP]] (PMID 27429655)
- AM 6527 analog inhibits the reaction [[3-(2-hydroxy-4-(1,1-dimethylheptyl)phenyl)-4-(3-hydroxypropyl)cyclohexanol binds to and results in increased activity of CNR2 protein] inhibits the reaction [Colforsin results in increased chemical synthesis of Cyclic AMP]] (PMID 27429655)
- AM 6527 inhibits the reaction [[3-(2-hydroxy-4-(1,1-dimethylheptyl)phenyl)-4-(3-hydroxypropyl)cyclohexanol binds to and results in increased activity of CNR2 protein] inhibits the reaction [Colforsin results in increased chemical synthesis of Cyclic AMP]] (PMID 27429655)
- CNR2 protein inhibits the reaction [Colforsin results in increased chemical synthesis of Cyclic AMP] (PMID 27429655)
- [Dronabinol binds to and results in increased activity of CNR2 protein] inhibits the reaction [Colforsin results in increased chemical synthesis of Cyclic AMP] (PMID 27429655)
- Dronabinol inhibits the reaction [[3-(2-hydroxy-4-(1,1-dimethylheptyl)phenyl)-4-(3-hydroxypropyl)cyclohexanol binds to and results in increased activity of CNR2 protein] inhibits the reaction [Colforsin results in increased chemical synthesis of Cyclic AMP]] (PMID 27429655)
- FDU-PB-22 inhibits the reaction [[3-(2-hydroxy-4-(1,1-dimethylheptyl)phenyl)-4-(3-hydroxypropyl)cyclohexanol binds to and results in increased activity of CNR2 protein] inhibits the reaction [Colforsin results in increased chemical synthesis of Cyclic AMP]] (PMID 27429655)
- FUB-PB-22 compound inhibits the reaction [[3-(2-hydroxy-4-(1,1-dimethylheptyl)phenyl)-4-(3-hydroxypropyl)cyclohexanol binds to and results in increased activity of CNR2 protein] inhibits the reaction [Colforsin results in increased chemical synthesis of Cyclic AMP]] (PMID 27429655)
- Indazoles analog inhibits the reaction [[3-(2-hydroxy-4-(1,1-dimethylheptyl)phenyl)-4-(3-hydroxypropyl)cyclohexanol binds to and results in increased activity of CNR2 protein] inhibits the reaction [Colforsin results in increased chemical synthesis of Cyclic AMP]] (PMID 27429655)
- Indoles analog inhibits the reaction [[3-(2-hydroxy-4-(1,1-dimethylheptyl)phenyl)-4-(3-hydroxypropyl)cyclohexanol binds to and results in increased activity of CNR2 protein] inhibits the reaction [Colforsin results in increased chemical synthesis of Cyclic AMP]] (PMID 27429655)
- N-(1-adamantyl)-1-(5-fluoropentyl)-1H-indazole-3-carboxamide inhibits the reaction [[3-(2-hydroxy-4-(1,1-dimethylheptyl)phenyl)-4-(3-hydroxypropyl)cyclohexanol binds to and results in increased activity of CNR2 protein] inhibits the reaction [Colforsin results in increased chemical synthesis of Cyclic AMP]] (PMID 27429655)
- N-(1-adamantyl)-1-pentylindazole-3-carboxamide analog inhibits the reaction [[3-(2-hydroxy-4-(1,1-dimethylheptyl)phenyl)-4-(3-hydroxypropyl)cyclohexanol binds to and results in increased activity of CNR2 protein] inhibits the reaction [Colforsin results in increased chemical synthesis of Cyclic AMP]] (PMID 27429655)
- N-1-naphthalenyl-1-pentyl-1H-indazole-3-carboxamide analog inhibits the reaction [[3-(2-hydroxy-4-(1,1-dimethylheptyl)phenyl)-4-(3-hydroxypropyl)cyclohexanol binds to and results in increased activity of CNR2 protein] inhibits the reaction [Colforsin results in increased chemical synthesis of Cyclic AMP]] (PMID 27429655)
- N-1-naphthalenyl-1-pentyl-1H-indazole-3-carboxamide inhibits the reaction [[3-(2-hydroxy-4-(1,1-dimethylheptyl)phenyl)-4-(3-hydroxypropyl)cyclohexanol binds to and results in increased activity of CNR2 protein] inhibits the reaction [Colforsin results in increased chemical synthesis of Cyclic AMP]] (PMID 27429655)
- N-(adamantan-1-yl)-1-(5-fluoropentyl)-1H-indole-3-carboxamide inhibits the reaction [[3-(2-hydroxy-4-(1,1-dimethylheptyl)phenyl)-4-(3-hydroxypropyl)cyclohexanol binds to and results in increased activity of CNR2 protein] inhibits the reaction [Colforsin results in increased chemical synthesis of Cyclic AMP]] (PMID 27429655)
- N-(adamtan-1-yl)-1-pentyl-1H-indole-3-carboxamide analog inhibits the reaction [[3-(2-hydroxy-4-(1,1-dimethylheptyl)phenyl)-4-(3-hydroxypropyl)cyclohexanol binds to and results in increased activity of CNR2 protein] inhibits the reaction [Colforsin results in increased chemical synthesis of Cyclic AMP]] (PMID 27429655)
